MNXR134042: glutaryl-CoA dehydrogenase (ETF)

Reaction: Reduced acceptor + 5-Amino-5-oxopent-2-enoate = Glutaramyl-CoA + Acceptor
Not balanced or not checked.
Compounds:
- Reduced acceptor (MNXM1102420; sabiorkM:3063)
- 5-Amino-5-oxopent-2-enoate (MNXM166530; sabiorkM:24723)
- Glutaramyl-CoA (MNXM167824; sabiorkM:24682)
- Acceptor (MNXM8975; keggC:C00028)
EC numbers: 1.3.8.6 (glutaryl-CoA dehydrogenase (ETF)); 1.3.8.7 (medium-chain acyl-CoA dehydrogenase)

The same reaction in each source database:
- SABIO-RK 9835: Acceptor + Glutaramyl-CoA = Reduced acceptor + 5-Amino-5-oxopent-2-enoate
